deoxyinosine
Homo sapiens, Comparative Toxicogenomics Database, MeSH C012271

Effects on cell and tissue processes:
- [Ribavirin affects inosine metabolic process] which results in decreased abundance of deoxyinosine, in Lung, Cell Line, Tumor (PMID 36529159)
- [Cantharidin affects regulation of cellular metabolic process] which results in decreased abundance of deoxyinosine, in Hepatocytes, Cell Line (PMID 32726682)
